MNXR132612: reaction in the MetaNetX namespace

Reaction: formaldehyde (MNXM1364673) + Histone H3-K4-[acetyl]K9 (MNXM167927) + H2O2 (MNXM732620) = Histone H3-[monomethyl]K4-[acetyl]K9 (MNXM167924) + O2 (MNXM735438) + H2O (WATER)
Not balanced or not checked.
EC numbers: 1.14.11

The same reaction in each source database:
- SABIO-RK 14085: H2O + O2 + Histone H3-[monomethyl]K4-[acetyl]K9 = H2O2 + Formaldehyde + Histone H3-K4-[acetyl]K9
